A KEGG ortholog group

## Functional classification
KEGG Orthology (KO) > Brite Hierarchies > Protein families: genetic information processing > Transfer RNA biogenesis
Transfer RNA biogenesis > Eukaryotic type > tRNA modification factors > Elongator related proteins

Name of this ortholog: protein ATS1
KEGG ortholog K15462
Symbol: KTI13, ATS1

## Genes in model organisms
Saccharomyces cerevisiae (budding yeast): ATS1
Schizosaccharomyces pombe (fission yeast): ats1

## References
Zabel R et al. Yeast alpha-tubulin suppressor Ats1/Kti13 relates to the Elongator complex and interacts with Elongator partner protein Kti11. Mol Microbiol 69:175-87 (2008) doi:10.1111/j.1365-2958.2008.06273.x
